A KEGG ortholog group

Functional classification:
KEGG Orthology (KO) > Brite Hierarchies > Protein families: metabolism > Peptidases and inhibitors
KEGG Orthology (KO) > Brite Hierarchies > Protein families: signaling and cellular processes > CD molecules
Peptidases and inhibitors > Metallo peptidases > Family M12: astacin/adamalysin family
CD molecules > Proteins

This ortholog is disintegrin and metalloproteinase domain-containing protein 8.
KEGG ortholog K06540
Symbol: ADAM8, CD156a
EC: 3.4.24.-

Genes in model organisms:
Homo sapiens (human): ADAM8
Mus musculus (house mouse): Adam8
Rattus norvegicus (rat): Adam8
Danio rerio (zebrafish): adam8b, adam8a

References:
Yoshiyama K et al. CD156 (human ADAM8): expression, primary amino acid sequence, and gene location. Genomics 41:56-62 (1997) PMID:9126482
Srinivasan S et al. N-glycosylation regulates ADAM8 processing and activation. J Biol Chem 289:33676-88 (2014) doi:10.1074/jbc.M114.594242
